UBXN8: innate immunity interactions
Curated in InnateDB. Organism: Homo sapiens.

- ADRB2 interacts with UBXN8 (physical association). coimmunoprecipitation, epithelial cell, embryonic kidney cell line, PMID 23798571; affinity chromatography technology, PMID 23798571